MNXR118863: RNA 3'-terminal-phosphate cyclase (GTP)

Reaction: GMP (MNXM1101285) + diphosphate (MNXM11) + an [RNA]-3'-ribonucleoside-2',3'-cyclophosphate (MNXM727720) = GTP (MNXM1103553) + an [RNA]-3'-ribonucleoside-3'-phosphate (MNXM728800)
Mass and charge balanced.
EC numbers: 6.5.1.5 (RNA 3'-terminal-phosphate cyclase (GTP))

The same reaction in each source database:
- MetaCyc RXN-14708: an [RNA]-3'-ribonucleoside-3'-phosphate + GTP => an [RNA]-3'-ribonucleoside-2',3'-cyclophosphate + diphosphate + GMP
